MPZL1
Organism: Homo sapiens

Complexes listed under this subunit:
- MPZL1 x6 [PDB; PDB:6igt, PDB:6igo]